Homologous recombination repair of replication-dependent DSB

Organism: Gallus gallus
Source: Reactome R-GGA-351451; GO: double-strand break repair via homologous recombination (GO:0000724)

Stalling of DNA replication forks can be caused by replication stress (e.g. reduced dNTP pools) or DNA damage, and has the potential to compromise global genomic stability. Stalled replication forks can be reactivated following recognition and checkpoint activation during S phase. Rather than responding to particular DNA lesions, ATR (ATM- and rad3-related kinase) and its binding partner ATRIP (ATR-interacting protein) sense replication fork stalling indirectly by associating with persistent ssDNA bound by RPA. The persistent ssDNA also stimulates recruitment of the vertebrate RAD17-RFC clamp-loading complex, which subsequently loads the Rad9-Hus1-Rad1 (9-1-1) complex onto the DNA. The RAD9 subunit of the 9-1-1 complex associates with TopBP1 and together activates ATR. Thus, ATR-mediated Chk1 phosphorylation is triggered. This multi-complex molecular machinery is further fine-tuned by phosphorylation of RPA by cdc2 kinase.

Parent pathway: Homologous recombination repair

Steps, following the curated links (steps without a link are placed after those that make their inputs):

Reaction 1: Association between RAD9 and TopBP1
Equation: RAD9A + TOPBP1 (Unknown) -> RAD9-TopBP1 association
Location: nucleoplasm
The heterotrimeric Rad9-Hus1-Rad1 (9-1-1) complex is structurally similar to the homo-trimeric PCNA sliding clamp complex. The 9-1-1 complex loads onto DNA replication forks as an early step in response to DNA replication stress. Binding of the 9-1-1 clamp to chromatin recruits TopBP1 using interactions with Rad9. Subsequent interaction of the TopBP1 activation domain with ATR activates ATR to stimulate signaling by Chk1 phosphorylation.
Where:
  RAD9-TopBP1 association = complex of RAD9A, TOPBP1 (Unknown)
References, PMID: 17575048
Leads to: step 2

Reaction 2: Activation of ATR by interaction with RAD9-TopBP1 complex
Equation: ATRIP-ATR complex + RAD9-TopBP1 association -> TopBP1 association with ATR via its activation domain (AD)
Location: nucleoplasm
TopBP1, DNA topoisomerase II-binding protein 1 is the molecular bridge that links the bound ATRIP-ATR complex to the independently recruited 9-1-1 (Rad9-Hus1-Rad1) complex, leading to checkpoint activation.
Where:
  ATRIP-ATR complex = complex of ATRIP (Unknown), CHEK1
  TopBP1 association with ATR via its activation domain (AD) = complex of ATRIP-ATR complex, RAD9-TopBP1 association
References, PMID: 17575048
Leads to: step 3

Reaction 3: Phosphorylation of Chk1 by ATR
Equation: CHEK1 + ATP -> phospho-CHEK1 + ADP
Location: nucleoplasm
Catalysed by: ATR (Unknown), protein serine/threonine kinase activity (EC 2.7.11.-)
Activated by: Rad17-replication factor C (RFC), the clamp loader | Rad9-Hus1-Rad1(9-1-1) clamp
Chk1 phosphorylation on Ser-345 is mediated by ATR kinase upon replication stress induced by hydroxyurea, aphidicolin, etc. The process requires intact Rad17-RFC and 9 1 1 complexes although ATM is dispensable. It is further noted that this replication checkpoint may be dispensable for blocking mitotic entry but required for recovery of stalled DNA replication forks.
Where:
  phospho-CHEK1: with O-phospho-L-serine at 345
  Rad17-replication factor C (RFC), the clamp loader = complex of RAD17, RFC2
  Rad9-Hus1-Rad1(9-1-1) clamp = complex of RAD9A, RAD1 (Unknown), HUS1 (Unknown)
References, PMID: 15066121
Follows, from another pathway: Association of MRE11 and NBS1 leads to nuclear localization of MRN complex (in Chk1-controlled and DNA-damage induced centrosome duplication)

Reaction 4: Phosphorylation of RPA2 by CDC2 kinase
Equation: RCF4 (RCJMB04_37a17) + ATP -> phospho-RCF4 (RCJMB04_37a17) + ADP
Location: nucleoplasm
Catalysed by: CDK1, protein serine/threonine kinase activity (EC 2.7.11.-)
Replication protein A (RPA) is a heterotrimeric single stranded DNA (ssDNA)-binding protein with essential functions in DNA replication, DNA repair and DNA recombination. RPA binds with rapid kinetics and high-affinity to ssDNA with 5’ to 3’ molecular polarity. The DNA-binding domains (DBDs) A and B on the RPA1 subunit comprise the high-affinity ssDNA activity, which is also responsible for DNA unwinding. Phosphorylation of the RPA2 subunit by chicken cdc2 kinase facilitated DNA unwinding, suggesting that this post-translational modification might be important for modulating this RPA activity. RPA coated ssDNA has also been implicated as one of the triggers for intra-S phase checkpoint activation. Phosphorylation of RPA occurs in cells with damaged DNA or stalled replication forks. The human RPA1 and/or RPA2 subunits can be phosphorylated by purified checkpoint kinases ATR and ATM, the related DNA-PK, and Chk1. RPA2 is also a substrate for cyclin B-Cdc2 and cyclin A-Cdk1. Chk1 phosphorylated RPA1 shows reduced ssDNA binding activity, and binding of RPA to ssDNA blocks Chk1 phosphorylation. Further, ssDNA stimulates RPA2 phosphorylation by ATR that leads to a disassembly of the RPA heterotrimer. Phosphorylation of RPA by cyclin-Cdk has been shown to be essential for proper DNA repair in interphase cells.
References, PMID: 8396234, 17928296, 16412704, 10336450
Follows, from another pathway: Binding of RPA heterotrimer to 3' double stranded DNA break (in Processing of DNA double-strand break ends)

Reaction 5: Formation of RPA-heterotrimer
Equation: RCF4 (RCJMB04_37a17) + RPA1 (Replication protein A1) + RPA3 (Unknown) -> RPA heterotrimer
Location: nucleoplasm
Replication Protein A (RPA), the primary single strand DNA-binding protein in eukaryotic cells, is a stable heterotrimeric complex consisting of 70, 32 and 14 kDa subunits (RPA1, RPA2 and RPA3, respectively). RPA coated ssDNA has been implicated as one of the triggers for intra-S phase checkpoint activation. Structural and biochemical studies of human RPA reveal that the protein is composed of six oligosaccharide/oligonucleotide binding folds (OB-folds A-F) of which at least five have single stranded DNA (ssDNA) binding activity (and hence also termed DNA-binding domains [DBDs]). The RPA1 subunit contains DBDs F, A, B, and C, while RPA2 includes DBD-D. The small RPA3 subunit contains OB-fold E which does not appear to bind ssDNA. The chicken RPA heterotrimer complex formation event has been inferred from a combination of the literature on human RPA protein structure and functional studies of chicken RPA.
Where:
  RPA heterotrimer = complex of RCF4 (RCJMB04_37a17), RPA1 (Replication protein A1), RPA3 (Unknown)
References, PMID: 16412704, 10954605, 10449415, 17583916

Reaction 6: Formation of the Rad17-RFC alternate clamp-loader complex
Equation: RAD17 + RFC2 -> Rad17-replication factor C (RFC), the clamp loader
Location: nucleoplasm
The vertebrate Rad17 protein is structurally related to largest subunit of replication factor C (RFC1) and associates with four smaller RFC subunits (RFC2-5). The Rad17-RFC complex, an alternate clamp loader, recognizes the primer-template junction during DNA replication. In a process similar to that occurring in yeast homologs, the Rad17-RFC complex then recruits and loads 9-1-1 complexes to DNA lesions, stimulating subsequent activation of the Chk1 kinase in an early phase of the intra-S-phase checkpoint.
References, PMID: 15066121, 17575048

Members (8): CDK1, CHEK1, RCJMB04_37a17, RFC2, RPA1, Unknown, rad17, rad9